Equation: (2R)-2,3-bisphosphoglycerate + ATP + H(+) = cyclic (2R)-2,3-bisphosphoglycerate + ADP + phosphate
Left side:
- (2R)-2,3-bisphosphoglycerate [2,3-bisphosphonato-D-glycerate(5−)]: CHEBI:58248; formula C3H3O10P2, charge -5; SMILES O=C([O-])[C@@H](COP(=O)([O-])[O-])OP(=O)([O-])[O-]
- ATP [ATP(4−)]: CHEBI:30616; formula C10H12N5O13P3, charge -4; SMILES Nc1ncnc2c1ncn2[C@@H]1O[C@H](COP(=O)([O-])OP(=O)([O-])OP(=O)([O-])[O-])[C@@H](O)[C@H]1O
- H(+) [hydron]: CHEBI:15378; formula H, charge 1; SMILES [H+]
Right side:
- cyclic (2R)-2,3-bisphosphoglycerate [cyclic 2,3-bisphospho-D-glycerate(3−)]: CHEBI:79081; formula C3H3O9P2, charge -3; SMILES O=C([O-])[C@H]1COP(=O)([O-])OP(=O)([O-])O1
- ADP [ADP(3−)]: CHEBI:456216; formula C10H12N5O10P2, charge -3; SMILES Nc1ncnc2c1ncn2[C@@H]1O[C@H](COP(=O)([O-])OP(=O)([O-])[O-])[C@@H](O)[C@H]1O
- phosphate [hydrogenphosphate]: CHEBI:43474; formula HO4P, charge -2; SMILES O=P([O-])([O-])O
Reaction SMILES (left to right): O=C([O-])[C@@H](COP(=O)([O-])[O-])OP(=O)([O-])[O-].NC1=NC=NC2=C1N=CN2[C@@H]1O[C@H](COP(=O)([O-])OP(=O)([O-])OP(=O)([O-])[O-])[C@@H](O)[C@H]1O.[H+]>>O=C([O-])[C@H]1COP(=O)([O-])OP(=O)([O-])O1.NC1=NC=NC2=C1N=CN2[C@@H]1O[C@H](COP(=O)([O-])OP(=O)([O-])[O-])[C@@H](O)[C@H]1O.O=P([O-])([O-])O
Status: approved, chemically balanced.

Enzymes curated in Swiss-Prot (13 proteins, 13 organisms):
- Methanothermobacter thermautotrophicus (strain ATCC 29096 / DSM 1053 / JCM 10044 / NBRC 100330 / Delta H) (Methanobacterium thermoautotrophicum): cpgS (O26325; experimental)
- Methanothermus fervidus (strain ATCC 43054 / DSM 2088 / JCM 10308 / V24 S): cpgS (O93732; experimental; PMID:2226838)
- Methanobrevibacter smithii (strain ATCC 35061 / DSM 861 / OCM 144 / PS): cpgS (A5UJB8; by sequence model)
- Methanopyrus kandleri (strain AV19 / DSM 6324 / JCM 9639 / NBRC 100938): cpgS (Q8TY02; by sequence model)
- Methanosphaera stadtmanae (strain ATCC 43021 / DSM 3091 / JCM 11832 / MCB-3): cpgS (Q2NHT6; by sequence model)
- Pyrococcus abyssi (strain GE5 / Orsay): cpgS (Q9V2C5; by sequence model)
- Pyrococcus furiosus (strain ATCC 43587 / DSM 3638 / JCM 8422 / Vc1): cpgS (Q8U4K6; by sequence model)
- Pyrococcus horikoshii (strain ATCC 700860 / DSM 12428 / JCM 9974 / NBRC 100139 / OT-3): cpgS (O74083; by sequence model)
- Rubrobacter xylanophilus (strain DSM 9941 / JCM 11954 / NBRC 16129 / PRD-1): cpgS (Q1AVG0; by sequence model)
- Thermococcus gammatolerans (strain DSM 15229 / JCM 11827 / EJ3): cpgS (C5A4R5; by sequence model)
- Thermococcus kodakarensis (strain ATCC BAA-918 / JCM 12380 / KOD1) (Pyrococcus kodakaraensis (strain KOD1)): cpgS (Q5JDW8; by sequence model)
- Thermococcus onnurineus (strain NA1): cpgS (B6YVF3; by sequence model)
- Thermococcus sibiricus (strain DSM 12597 / MM 739): cpgS (C6A0T3; by sequence model)

Literature: PMID:2226838, PMID:9811660

Enzyme classification: EC 6.5.1.9, cyclic 2,3-diphosphoglycerate synthase
Cross-references: MetaCyc RXN-20986; KEGG R03298
Rhea entry RHEA:42412.
